Tranexamic Acid
Mus musculus, Comparative Toxicogenomics Database, MeSH D014148

Interactions in context:
- Tranexamic Acid inhibits the reaction [1-Naphthylisothiocyanate results in increased expression of COL1A1 mRNA] (PMID 24633426)
- Tranexamic Acid inhibits the reaction [1-Naphthylisothiocyanate results in increased expression of KRT19 protein] (PMID 24633426)
- Tranexamic Acid inhibits the reaction [1-Naphthylisothiocyanate results in increased expression of TGFB2 mRNA] (PMID 24633426)
- Tranexamic Acid inhibits the reaction [1-Naphthylisothiocyanate results in increased expression of TIMP1 mRNA] (PMID 24633426)
